A pathway curated in 2 organisms.

Sub-pathway: 2-hydroxy-3-oxosuccinate from L-tartrate
Step 1 of 1:
- Probable tartrate dehydrogenase/decarboxylase TtuC' (EC 1.1.1.93, 4.1.1.73, 1.1.1.83), 3 proteins: tartrate + NAD(+) = 2-hydroxy-3-oxosuccinate + NADH + H(+); (2R,3S)-tartrate + NAD(+) = 2-hydroxy-3-oxosuccinate + NADH + H(+); (2R,3R)-tartrate + NAD(+) = 2-hydroxy-3-oxosuccinate + NADH + H(+); (2R,3R)-tartrate + H(+) = (R)-glycerate + CO2; (R)-malate + NAD(+) = pyruvate + CO2 + NADH
- Probable tartrate dehydrogenase/decarboxylase TtuC (EC 1.1.1.93, 4.1.1.73, 1.1.1.83), 2 proteins: tartrate + NAD(+) = 2-hydroxy-3-oxosuccinate + NADH + H(+); (2R,3S)-tartrate + NAD(+) = 2-hydroxy-3-oxosuccinate + NADH + H(+); (2R,3R)-tartrate + NAD(+) = 2-hydroxy-3-oxosuccinate + NADH + H(+); (2R,3R)-tartrate + H(+) = (R)-glycerate + CO2; (R)-malate + NAD(+) = pyruvate + CO2 + NADH
- Tartrate dehydrogenase/decarboxylase (EC 1.1.1.93, 4.1.1.73, 1.1.1.83), 1 protein: tartrate + NAD(+) = 2-hydroxy-3-oxosuccinate + NADH + H(+); (2R,3S)-tartrate + NAD(+) = 2-hydroxy-3-oxosuccinate + NADH + H(+); (2R,3R)-tartrate + NAD(+) = 2-hydroxy-3-oxosuccinate + NADH + H(+); (2R,3R)-tartrate + H(+) = (R)-glycerate + CO2; (R)-malate + NAD(+) = pyruvate + CO2 + NADH

Sub-pathway: 2-hydroxy-3-oxosuccinate from meso-tartrate
Step 1 of 1:
- Probable tartrate dehydrogenase/decarboxylase TtuC' (EC 1.1.1.93, 4.1.1.73, 1.1.1.83), 3 proteins: tartrate + NAD(+) = 2-hydroxy-3-oxosuccinate + NADH + H(+); (2R,3S)-tartrate + NAD(+) = 2-hydroxy-3-oxosuccinate + NADH + H(+); (2R,3R)-tartrate + NAD(+) = 2-hydroxy-3-oxosuccinate + NADH + H(+); (2R,3R)-tartrate + H(+) = (R)-glycerate + CO2; (R)-malate + NAD(+) = pyruvate + CO2 + NADH
- Probable tartrate dehydrogenase/decarboxylase TtuC (EC 1.1.1.93, 4.1.1.73, 1.1.1.83), 2 proteins: tartrate + NAD(+) = 2-hydroxy-3-oxosuccinate + NADH + H(+); (2R,3S)-tartrate + NAD(+) = 2-hydroxy-3-oxosuccinate + NADH + H(+); (2R,3R)-tartrate + NAD(+) = 2-hydroxy-3-oxosuccinate + NADH + H(+); (2R,3R)-tartrate + H(+) = (R)-glycerate + CO2; (R)-malate + NAD(+) = pyruvate + CO2 + NADH
- Tartrate dehydrogenase/decarboxylase (EC 1.1.1.93, 4.1.1.73, 1.1.1.83), 1 protein: tartrate + NAD(+) = 2-hydroxy-3-oxosuccinate + NADH + H(+); (2R,3S)-tartrate + NAD(+) = 2-hydroxy-3-oxosuccinate + NADH + H(+); (2R,3R)-tartrate + NAD(+) = 2-hydroxy-3-oxosuccinate + NADH + H(+); (2R,3R)-tartrate + H(+) = (R)-glycerate + CO2; (R)-malate + NAD(+) = pyruvate + CO2 + NADH

Sub-pathway: D-glycerate from L-tartrate
Step 1 of 1:
- Probable tartrate dehydrogenase/decarboxylase TtuC' (EC 1.1.1.93, 4.1.1.73, 1.1.1.83), 3 proteins: tartrate + NAD(+) = 2-hydroxy-3-oxosuccinate + NADH + H(+); (2R,3S)-tartrate + NAD(+) = 2-hydroxy-3-oxosuccinate + NADH + H(+); (2R,3R)-tartrate + NAD(+) = 2-hydroxy-3-oxosuccinate + NADH + H(+); (2R,3R)-tartrate + H(+) = (R)-glycerate + CO2; (R)-malate + NAD(+) = pyruvate + CO2 + NADH
- Probable tartrate dehydrogenase/decarboxylase TtuC (EC 1.1.1.93, 4.1.1.73, 1.1.1.83), 2 proteins: tartrate + NAD(+) = 2-hydroxy-3-oxosuccinate + NADH + H(+); (2R,3S)-tartrate + NAD(+) = 2-hydroxy-3-oxosuccinate + NADH + H(+); (2R,3R)-tartrate + NAD(+) = 2-hydroxy-3-oxosuccinate + NADH + H(+); (2R,3R)-tartrate + H(+) = (R)-glycerate + CO2; (R)-malate + NAD(+) = pyruvate + CO2 + NADH
- Tartrate dehydrogenase/decarboxylase (EC 1.1.1.93, 4.1.1.73, 1.1.1.83), 1 protein: tartrate + NAD(+) = 2-hydroxy-3-oxosuccinate + NADH + H(+); (2R,3S)-tartrate + NAD(+) = 2-hydroxy-3-oxosuccinate + NADH + H(+); (2R,3R)-tartrate + NAD(+) = 2-hydroxy-3-oxosuccinate + NADH + H(+); (2R,3R)-tartrate + H(+) = (R)-glycerate + CO2; (R)-malate + NAD(+) = pyruvate + CO2 + NADH

Sub-pathway: 3-hydroxypyruvate from D-glycerate
Step 1 of 1:
- Putative hydroxypyruvate reductase (EC 1.1.1.81), 2 proteins: (R)-glycerate + NAD(+) = 3-hydroxypyruvate + NADH + H(+); (R)-glycerate + NADP(+) = 3-hydroxypyruvate + NADPH + H(+)

Pathway: tartrate degradation (carbohydrate acid metabolism).
